Organism: Homo sapiens
Category: Metabolic

Description
Metabolites of Dexmethylphenidate are predicted with biotransformer.

Proteins
Cytochrome P450 1A2 (CYP1A2, P05177); Cytochrome P450 3A4 (CYP3A4, P08684)

Compounds and other labels in the diagram
Dexmethylphenidate; Liver

References
PMID 35536252, PMID 2575218, PMID 3755823, PMID 3462722, PMID 11181494, PMID 3460094, PMID 3267210

Pathway: Dexmethylphenidate Predicted Metabolism Pathway (SMP0174778)